Pathway figure: MEHTCMPs on the signaling pathway of TLRs
Paper: Progress on the Anti-Inflammatory Activity and Structure–Efficacy Relationship of Polysaccharides from Medical and Edible Homologous Traditional Chinese Medicines. Yuanyuan Zhang, et al. Molecules. 2024 Aug;29(16). PMC11356930, F2
Automatic matches of the figure's words to Homo sapiens gene names (unchecked): TLR6, TLR4, PSG1, CD14, TLR2, MYD88, IRAK1, TRAF6

Caption: Effects of MEHTCMPs on the signaling pathway of TLRs. ⊥ represents inhibition and → represents promotion. First, LPS binds to LBP to form the LPS–LBP–CD14 complex. Then, TLR4 recognizes the complex LPS–LBP–CD14 via MD-2. This in turn activates the MyD88-dependent pathway, which transduces LPS-stimulated signals downstream, and ultimately activates the NF-κB signaling pathway, which regulates the release of inflammatory factors such as TNF-α and IL-1β. By Figdraw 2.0
